# YetL - Bacillales

Organism: Bacillales
Source: RegPrecise 3
Regulator type: Transcription factor
Regulation mode: repressor
Genomes: Bacillus subtilis subsp. subtilis str. 168 (2 genes); Bacillus amyloliquefaciens FZB42 (2 genes)
Most common sites: TAGTTAGGCGCCTAACTA, ACGATACCGCCTTCTCTA, TAGAGAAGGCGGTATCGT

Regulated gene orthologs, most conserved first:
- yetL (Transcriptional regulator of flavonoidsresponse, MarR family): 2 of 2 genomes (BSU07220, RBAM_007360)
- yetM (Putative FAD-dependent monooxygenase): 2 of 2 genomes (BSU07230, RBAM_007370)

Biological process: Flavonoids response
Effector: Flavonoids
Regulator family: MarR
